Pathway figure: Biosynthetic pathway for trans-nerolidol production in Corynebacterium glutamicum
Paper: Enabling and improving trans-nerolidol production by Corynebacterium glutamicum: combining metabolic engineering and trace elements medium refinement. Jan Seeger, et al. Front Bioeng Biotechnol. 2025;13(NA). PMC12230084, F1
Automatic matches of the figure's words to Homo sapiens gene names (unchecked): RASA1, RGS6, MUC7, MCOLN1, CTSL, NLN, MSX2

Caption: Biosynthetic pathway for trans-nerolidol production in Corynebacterium glutamicum. Dashed arrows represent multiple enzymatic steps, gene deletions are marked with red crosses, Mg2+ dependency of key enzymes is indicated in blue. Gene overexpression is indicated by green plus symbols; the number of symbols refers to expression strength. Abbreviations: GAP, glyceraldehyde 3-phosphate; DXP, 1-deoxy-D-xylulose 5-phosphate; IPP, isopentenyl pyrophosphate; DMAPP, dimethylallyl pyrophosphate; FPP, farnesyl pyrophosphate; GGPP, geranylgeranyl pyrophosphate; DXS, DXP synthase; MEP, 2-C-methyl-D-erythritol 4-phosphate; Idi, IPP isomerase; IspAEc, FPP synthase from Escherichia coli; NSTw, Nerolidol synthase from Tripterygium wilfordii; IdsA, GGPP synthase; CrtE, GGPP synthase
